BioModels BIOMD0000000530: Schmitz2014 - RNA triplex formation

Organism: Homo sapiens
Publication: PMID 24875477
Annotated as: GO:0010468

Schmitz2014 - RNA triplex formation
The model is parameterized using the parameters for gene CCDC3 from Supplementary Table S1. The two miRNAs which form the triplex together with CCDC3 are miR-551b and miR-138.
This model is described in the article:
Cooperative gene regulation by microRNA pairs and their identification using a computational workflow.
Schmitz U, Lai X, Winter F, Wolkenhauer O, Vera J, Gupta SK.
Nucleic Acids Res. 2014 Jul; 42(12): 7539-7552
Abstract:
MicroRNAs (miRNAs) are an integral part of gene regulation at the post-transcriptional level. Recently, it has been shown that pairs of miRNAs can repress the translation of a target mRNA in a cooperative manner, which leads to an enhanced effectiveness and specificity in target repression. However, it remains unclear which miRNA pairs can synergize and which genes are target of cooperative miRNA regulation. In this paper, we present a computational workflow for the prediction and analysis of cooperating miRNAs and their mutual target genes, which we refer to as RNA triplexes. The workflow integrates methods of miRNA target prediction; triplex structure analysis; molecular dynamics simulations and mathematical modeling for a reliable prediction of functional RNA triplexes and target repression efficiency. In a case study we analyzed the human genome and identified several thousand targets of cooperative gene regulation. Our results suggest that miRNA cooperativity is a frequent mechanism for an enhanced target repression by pairs of miRNAs facilitating distinctive and fine-tuned target gene expression patterns. Human RNA triplexes predicted and characterized in this study are organized in a web resource at www.sbi.uni-rostock.de/triplexrna/.

Compartments: compartment (size 1)

Species
- mRNA: symbol species_1; initial 1; CHEBI:33699; Ensembl ENSG00000151468
- miRNA_1: symbol species_2; initial 0; mirbase MI0003575
- miRNA_2: symbol species_3; initial 0; mirbase MI0000476
- duplex_1: symbol species_4; initial 0; Ensembl ENSG00000151468; mirbase MI0003575
- duplex_2: symbol species_5; initial 0; mirbase MI0000476; Ensembl ENSG00000151468
- triplex: symbol species_6; initial 0; mirbase MI0003575; Ensembl ENSG00000151468; mirbase MI0000476
- TF_mRNA: symbol species_7; initial 1
- TF_miRNA_1: symbol species_8; initial 1
- TF_miRNA_2: symbol species_9; initial 1
- protein: symbol species_10; initial 1; Ensembl ENSG00000151468

Reactions
1. duplex 1 association: mRNA + miRNA_1 => duplex_1
   modifiers: mRNA, miRNA_1
   rate = compartment_1 * k1 * species_1 * species_2
   with k1 = 0.00045298
2. duplex 2 association: mRNA + miRNA_2 => duplex_2
   modifiers: mRNA, miRNA_2
   rate = compartment_1 * k1 * species_1 * species_3
   with k1 = 1.30837e-05
3. triplex association: mRNA + miRNA_1 + miRNA_2 => triplex
   modifiers: mRNA, miRNA_1, miRNA_2
   rate = compartment_1 * k1 * species_1 * species_2 * species_3
   with k1 = 0.999534
4. mRNA synthesis: (nothing) => mRNA
   modifiers: TF_mRNA (raises the rate)
   rate = compartment_1 * function_1(k_syn_mRNA, species_7)
   with k_syn_mRNA = 1
5. miRNA_1 synthesis: (nothing) => miRNA_1
   modifiers: TF_miRNA_1 (raises the rate)
   rate = compartment_1 * function_2(k_syn_miRNA_1, species_8)
   with k_syn_miRNA_1 = 1
6. miRNA_2 synthesis: (nothing) => miRNA_2
   modifiers: TF_miRNA_2 (raises the rate)
   rate = compartment_1 * function_3(k_syn_miRNA_2, species_9)
   with k_syn_miRNA_2 = 1
7. mRNA degradation: mRNA => (nothing)
   modifier: mRNA
   rate = compartment_1 * k1 * species_1
   with k1 = 1
8. miRNA_1 degradation: miRNA_1 => (nothing)
   modifier: miRNA_1
   rate = compartment_1 * k1 * species_2
   with k1 = 1
9. miRNA_2 degradation: miRNA_2 => (nothing)
   modifier: miRNA_2
   rate = compartment_1 * k1 * species_3
   with k1 = 1
10. duplex 1 dissociation: duplex_1 => miRNA_1 + mRNA
   modifier: duplex_1
   rate = compartment_1 * k1 * species_4
   with k1 = 0.249955
11. duplex 2 dissociation: duplex_2 => miRNA_2 + mRNA
   modifier: duplex_2
   rate = compartment_1 * k1 * species_5
   with k1 = 0.241033
12. triplex dissociation: triplex => miRNA_1 + miRNA_2 + mRNA
   modifier: triplex
   rate = compartment_1 * k1 * species_6
   with k1 = 0.187796
13. duplex 1 degradation: duplex_1 => (nothing)
   modifier: duplex_1
   rate = compartment_1 * k1 * species_4
   with k1 = 1
14. duplex 2 degradation: duplex_2 => (nothing)
   modifier: duplex_2
   rate = compartment_1 * k1 * species_5
   with k1 = 1
15. triplex degradation: triplex => (nothing)
   modifier: triplex
   rate = compartment_1 * k1 * species_6
   with k1 = 1
16. protein synthesis: (nothing) => protein
   modifiers: mRNA (raises the rate)
   rate = compartment_1 * function_4(k_syn_prot, species_1)
   with k_syn_prot = 1
17. protein degradation: protein => (nothing)
   modifier: protein
   rate = compartment_1 * k1 * species_10
   with k1 = 1

Functions
- function_1(k_syn_mRNA, species_7) = k_syn_mRNA * species_7
- function_3(k_syn_miRNA_2, species_9) = k_syn_miRNA_2 * species_9
- function_4(k_syn_prot, species_1) = k_syn_prot * species_1
- function_2(k_syn_miRNA_1, species_8) = k_syn_miRNA_1 * species_8